Reduced azurin (cpd12712) in ModelSEED biochemistry

formula CuR, charge 1, mass 0.0

Synonyms: Azurinred; reduced [azurin]

KEGG C05358

Formed in:
- H2O + NO + Oxidized azurin <=> H+ + Nitrite + Reduced azurin (rxn05890, EC 1.7.2.1)
- H2O + Arsenite + Oxidized azurin <=> 3 H+ + Arsenate + Reduced azurin (rxn06963, EC 1.20.98.1)
- H2O + Arsenite + 2 Oxidized azurin <=> 3 H+ + Arsenate + 2 Reduced azurin (rxn14036, EC 1.20.9.1)
- 1-Alcohol + 2 Oxidized azurin <=> 2 H+ + RCHO + 2 Reduced azurin (rxn16324, EC 1.1.9.1)
- H2O + p-Cresol + 4 Oxidized azurin <=> 4 H+ + p-Hydroxybenzaldehyde + 4 Reduced azurin (rxn48958)
- H2O + RCH2NH2 + 2 Oxidized azurin <=> NH3 + 2 H+ + RCHO + 2 Reduced azurin (rxn52511)
- 1-Alcohol + 2 Oxidized azurin <=> 2 H+ + 2 Reduced azurin + an_aldehyde (rxn53086)
- H2O + p-Cresol + 2 Oxidized azurin <=> 2 H+ + 2 Reduced azurin + 4-Hydroxy-benzylalcohol (rxn54192)
- 2 Oxidized azurin <=> 2 H+ + p-Hydroxybenzaldehyde + 2 Reduced azurin (rxn54193)
- H2O + Tyramine + 2 Oxidized azurin <=> NH3 + 2 H+ + 4-Hydroxyphenylacetaldehyde + 2 Reduced azurin (rxn54226)
- H2O + 2 Oxidized azurin + (+)-Pinoresinol <=> 2 H+ + 2 Reduced azurin + (+)-6-hydroxypinoresinol (rxn55771)